THI20 (SGD:S000005416)
GO-CAM causal activity model. Organism: Saccharomyces cerevisiae S288C.

Annotated activities:
- THI20 has hydroxymethylpyrimidine kinase activity [genetic interaction: PMID 15614489]
- THI20 acts in thiamine catabolic process [direct assay: PMID 15967475]
- THI20 acts in thiamine biosynthetic process [mutant phenotype: PMID 10383756]
- THI20 has phosphomethylpyrimidine kinase activity [genetic interaction: PMID 10383756]
- THI20 has thiaminase activity [direct assay: PMID 15967475]
Other statements:
- THI20 (located in cytosol) [direct assay: PMID 16850348]